MNXR122005: NADPH 2'-phosphohydrolase

Reaction: NADH + phosphate = NADPH + H2O
Mass and charge balanced.
EC numbers: 3.1.3; 3.1.3.-; 3.1.3.108 (nocturnin); 3.1.3.2 (acid phosphatase)

The same reaction in each source database:
- KEGG R12587 (NADPH 2'-phosphohydrolase): NADPH + H2O <=> NADH + Orthophosphate
- MetaCyc RXN-7703: NADPH + H2O => NADH + phosphate
- Rhea 60664: NADPH + H2O = phosphate + NADH
- SABIO-RK 10707: H2O + NADPH = Phosphate + NADH
- ModelSEED rxn24404 (RXN-7703.c): H2O + NADPH = NADH + Phosphate
- ModelSEED rxn30922 (RXN-7703; reac_970): H2O + NADPH = NADH + Phosphate
- ModelSEED rxn33437 (RXN-7703; rxn1278_m): H2O + NADPH = NADH + Phosphate
